MOROHASHI_META-ANALYSIS_GL1DM_4H_UP
Arabidopsis thaliana, PlantGSEA

Up-regulated genes from meta-analysis (q<0.05) by GL1DM 4hrs (Table S 2 PubmedID:19247443)

Collection: Literature

Genes (296):
ABA1, ABCG1, ABCI16, ABCI7, ABF3, ACD2, ACD6, AGAL2, AIR9, AKN2, AKR2, ALDH11A3, AMT1;1, ANNAT1, ANNAT3, AOP3, AOR, APG1, APL3, ARFB1A, ARGAH1, ARGAH2, ARO2, AT1G04350, AT1G09230,
AT1G11090, AT1G11410, AT1G15810, AT1G17990, AT1G18020, AT1G18540, AT1G19650, AT1G19690, AT1G23830, AT1G25390, AT1G27540, AT1G27580, AT1G31500, AT1G31550, AT1G32700, AT1G34380, AT1G49500, AT1G50290, AT1G50450, AT1G51160, AT1G54050, AT1G58807, AT1G59124, AT1G62730, AT1G63840,
AT1G66100, AT1G66130, AT1G67120, AT1G67360, AT1G67950, AT1G68070, AT1G68600, AT1G70790, AT1G71480, AT1G75730, AT1G75900, AT1G79600, AT2G01090, AT2G05830, AT2G16990, AT2G17280, AT2G18600, AT2G24420, AT2G25250, AT2G25510, AT2G32040, AT2G35840, AT2G37240, AT2G38370, AT2G39580,
AT2G40780, AT2G41890, AT2G44060, AT2G44130, AT2G44140, AT2G44420, AT3G02690, AT3G02790, AT3G06410, AT3G06440, AT3G07730, AT3G13000, AT3G13310, AT3G13845, AT3G15140, AT3G15760, AT3G19480, AT3G22060, AT3G22750, AT3G24190, AT3G26070, AT3G26080, AT3G43740, AT3G44620, AT3G46960,
AT3G50550, AT3G50790, AT3G52390, AT3G52740, AT3G57630, AT3G59300, AT3G60245, AT3G60480, AT3G60810, AT3G60860, AT4G00090, AT4G01170, AT4G02340, AT4G03140, AT4G08280, AT4G08580, AT4G08690, AT4G08850, AT4G10060, AT4G11000, AT4G13505, AT4G19400, AT4G19670, AT4G22530, AT4G23620,
AT4G27560, AT4G27570, AT4G28740, AT4G29490, AT4G33660, AT4G36750, AT5G06060, AT5G06865, AT5G09670, AT5G12350, AT5G12980, AT5G13520, AT5G13770, AT5G17900, AT5G18310, AT5G19500, AT5G19850, AT5G23690, AT5G24970, AT5G25100, AT5G37360, AT5G38520, AT5G42310, AT5G43150, AT5G45170,
AT5G46420, AT5G49945, AT5G50030, AT5G51140, AT5G52810, AT5G54630, AT5G58120, AT5G59130, AT5G59480, AT5G61570, AT5G63520, AT5G66950, ATB' DELTA, ATKDSA2, BAM5, BAM6, BEH2, BGAL8, BGL2, BRXL4, CAT2, CB5-B, CCH, ChlAKR, CINV2,
CPSRP54, cPT4, CSLD2, CT-BMY, CUL1, CWLP, CYB-1, CYP72A11, CYP79B2, DES1, DFR, DiT1, DiT2.2, DTX35, EIF4E, emb1967, EMB2369, emb2458, ENO1, EXL2, FDH, FIM1, FMO GS-OX3, FTSH1, FTSH8,
G3Pp4, G6PD4, GBSS1, GLU1, GLX1, GPT2, GSTU16, HR4, HSFA7A, ICR1, IDD11, INV-E, IQD14, ISA3, J11, KAT5, KEA2, LACS3, LACS8, LAZ1, LCAT3, Lhca5, LRS1, LSF2, LUL1,
LWD2, LYM2, MAM1, MIPS1, MLP43, MPK19, MSL6, MYB4, NAC019, NAC6, NADP-ME4, NAR1, NDP1, NUDT11, NUDX27, OCP3, OEP16-1, OST1, OXA1L, PAP1, PDF1B, PDIL1-5, PDIL1-6, PGIP1, PGM,
PK1B, PLAT1, PME31, PMT5, PnsB5, PPa2, PPC2, PRL, PROT2, PRP39, PTAC14, REV3, RPL, RPP13, SBI1, SCAMP4, SD2-5, SEP2, SEX4, SGT1B, SPDS3, SPL4, SR45, SRT2, SUC2,
SULA, SULTR4;2, TBL16, TGA7, TI2, TPS1, TRANS11, TSBtype2, TT5, UGT78D1, UGT80B1, UPB1, VSP1, VSP2, VTE1, WNK4, WSIP2, XPB1, XPB2, XPL1, XRN4
